Candidate Homo sapiens genes, from OCR of the figure and alias matching: LAT, RET, ZAP70
Candidate Mus musculus genes, from OCR of the figure and alias matching: Lat, Ret, Zap70

Caption: Screen shot of the user interfaceofSimmune2.0. The image shows how the software keeps track of the investigator’s entries of molecules and complexes (far left) and provides a dynamic graphical view of the pathway being input with precise definition of the sites of interaction for molecules with multiple interaction sites (center panel). Linked windows that are called up by highlighting specific entries in this window allow the user to input parameters for the molecules and complexes, such as numbers of molecules, kinetic constants, and so on.
Paper: Computational Analysis of T Cell Receptor Signaling and Ligand Discrimination – Past, Present, and Future. Ronald N. Germain. FEBS Lett. ;584(24):4814-4822. PMC2998553, F3
Pathway figure: Screen shot of the user interfaceofSimmune2.0
